TRIM27
Organism: Homo sapiens
Modification: ubiquitination
Protein name: Zinc finger protein RFP

Substrates and sites (the sources may list a subunit or partner of the modifying enzyme):
STK38L: Lys73 [SIGNOR; PMID 35670107]; Lys119 [SIGNOR; PMID 35670107]
ULK1: Lys569 [SIGNOR; PMID 35670107]; Lys572 [SIGNOR; PMID 35670107]
WASHC1: Lys220 [SIGNOR; PMID 23452853]